Pathway figure: Model depicting DDR-induced respiration
Paper: DNA damage response activates respiration and thereby enlarges dNTP pools to promote cell survival in budding yeast. Pengli Bu, et al. J Biol Chem. 2019 Jun 21;294(25):9771-9786. PMC6597840, Figure 10
Automatic matches of the figure's words to Homo sapiens gene names (unchecked): ABCC8, IDH1, UQCRB, CDX1

Caption: Model depicting DDR-induced respiration. DDR, in a Mec1p- and Rad53p-dependent way, regulates dNTP synthesis by a bifurcating mechanism. In one well-established branch of the pathway, Dun1p inactivates Crt1p, Sml1p, and Dif1p, leading to increased RNR activity and dNTP synthesis. In the second branch of the pathway, Mec1p and Rad53p down-regulate transcription of histone genes. Decreased histone levels result in altered chromatin structure and induction of TCA cycle and ETC genes required for respiration. A direct outcome of elevated respiration is increased production of ATP, a potent allosteric activator for the RNR enzyme, increased synthesis of dNTPs, and improved cell survival.
